MNXR161889: Phospholipid: diacylglycerol acyltransferase (16:0/20:5(5Z,8Z,11Z,14Z,17Z)/20:4(5Z,8Z,11Z,14Z))

Reaction: 1,2-Diacyl-sn-glycerol(16:0/20:5(5Z,8Z,11Z,14Z,17Z)) + Phosphatidylcholine(18:1(9Z)/20:4(5Z,8Z,11Z,14Z)) = 1-18:1(9Z)-2-lysophosphatidylcholine + Triacylglycerol (16:0/20:5(5Z,8Z,11Z,14Z,17Z)/20:4(5Z,8Z,11Z,14Z))
Not balanced or not checked.
Compounds:
- 1,2-Diacyl-sn-glycerol(16:0/20:5(5Z,8Z,11Z,14Z,17Z)) (MNXM1091517; biggM:12dgr160205n3)
- Phosphatidylcholine(18:1(9Z)/20:4(5Z,8Z,11Z,14Z)) (MNXM1093772; biggM:pc1819Z204n6)
- 1-18:1(9Z)-2-lysophosphatidylcholine (MNXM1091652; biggM:1agpc181)
- Triacylglycerol (16:0/20:5(5Z,8Z,11Z,14Z,17Z)/20:4(5Z,8Z,11Z,14Z)) (MNXM1094183; biggM:tag160205n3204n6)

The same reaction in each source database:
- BiGG PLDAGAT_PALM_EPA_ARA_PC_6_c (Phospholipid: diacylglycerol acyltransferase (16:0/20:5(5Z,8Z,11Z,14Z,17Z)/20:4(5Z,8Z,11Z,14Z))): 1-18:1(9Z)-2-lysophosphatidylcholine + Triacylglycerol (16:0/20:5(5Z,8Z,11Z,14Z,17Z)/20:4(5Z,8Z,11Z,14Z)) = 1,2-Diacyl-sn-glycerol(16:0/20:5(5Z,8Z,11Z,14Z,17Z)) + Phosphatidylcholine(18:1(9Z)/20:4(5Z,8Z,11Z,14Z))
